# NAA16
Organism: Homo sapiens

Complexes listed under this subunit:
NatA N-alpha-acetyltransferase complex, NAA11-NAA16 variant: NAA16, NAA11 [ComplexPortal; PMID 30054468, 14755292, 16638120, 19480662]